MNXR172643: nitroalkane oxidase

Reaction: nitrite (MNXM107) + H(+) (MNXM1) + H2O2 (MNXM732620) + 2-hydroxy-pentan-3-one (MNXM99863) = 3-nitro-2-pentanol (MNXM36670) + O2 (MNXM735438) + H2O (WATER)
Mass and charge balanced.
Compounds:
- nitrite (MNXM107; chebi:16301), NO2, charge -1, SMILES O=N[O-]
- H(+) (MNXM1; mnx:PROTON), H, charge 1, SMILES [H+]
- H2O2 (MNXM732620; chebi:16240), H2O2, charge 0, SMILES [H]OO[H]
- 2-hydroxy-pentan-3-one (MNXM99863; chebi:179408), C5H10O2, charge 0, SMILES CCC(=O)C(C)O
- 3-nitro-2-pentanol (MNXM36670; chebi:138493), C5H11NO3, charge 0, SMILES CCC(C(C)O)[N+](=O)[O-]
- O2 (MNXM735438; chebi:15379), O2, charge 0, SMILES O=O
- H2O (WATER; mnx:WATER), H2O, charge 0, SMILES [H]O[H]
EC numbers: 1.7.3.1 (nitroalkane oxidase)

The same reaction in each source database:
- SABIO-RK 14821: H2O + O2 + 3-Nitro-2-pentanol = H2O2 + Nitrite + 2-Hydroxy-3-pentanone
